EC 2.4.1.195: N-hydroxythioamide S-beta-glucosyltransferase (BRENDA)
Reaction: UDP-glucose + N-hydroxy-2-phenylethanethioamide = UDP + desulfoglucotropeolin
Class: Transferases > Glycosyltransferases > Hexosyltransferases
Synonyms: desulfoglucosinolate-uridine diphosphate glucosyltransferase, thiohydroximate beta-D-glucosyltransferase, uridine diphosphoglucose (UDPglucose):thiohydroximate glucosyltransferase, uridine diphosphoglucose-thiohydroximate glucosyltransferase
KEGG pathways: Biosynthesis of secondary metabolites; Glucosinolate biosynthesis; Tryptophan metabolism
MetaCyc pathways: glucosinolate biosynthesis from dihomomethionine; glucosinolate biosynthesis from hexahomomethionine; glucosinolate biosynthesis from homomethionine; glucosinolate biosynthesis from pentahomomethionine; glucosinolate biosynthesis from phenylalanine; glucosinolate biosynthesis from tetrahomomethionine; glucosinolate biosynthesis from trihomomethionine; glucosinolate biosynthesis from tryptophan; glucosinolate biosynthesis from tyrosine

Protein:
- Armoracia rusticana, Sinapis alba, Tropaeolum majus, Brassica carinata, Brassica juncea, Brassica napus, Brassica nigra, Brassica rapa subsp. oleifera, Arabidopsis thaliana [Matsuo 1971, Groot Wassink 1994, Guo 1994, Marillia 2001]
- Coss; Brassica juncea Coss [Jain 1989b]
- R.Br.; Nasturtium officinale, Nasturtium officinale R.Br. [Matsuo 1971]
- cauliflower, ssp. botrytis cv Snowball, self-blanching type white and open type brown; Brassica oleracea [Groot Wassink 1994]
- cv 526; Brassica nigra [Jain 1989a]
- cv R-500; Brassica rapa subsp. oleifera [Jain 1989a]
- cv Westar; Brassica napus [Jain 1989a, Reed 1993]
- cv. Cutlass; Brassica juncea [Jain 1990]
- cv. Cutlass; Coss; Brassica juncea [Jain 1989b]
- cv. Cutlass; cv Domo; Brassica juncea [Jain 1989a]
- savoy cabbage; Brassica oleracea [Jain 1989a]

Natural substrates and products:
- UDPglucose + phenylacetothiohydroximate -> UDP + desulfoglucotropeolin; Brassica napus, Brassica oleracea, Brassica rapa subsp. oleifera, Brassica juncea, Sinapis alba, Nasturtium officinale, Armoracia rusticana, Nasturtium officinale R.Br., Brassica nigra, Brassica carinata [Jain 1989a, Jain 1990, Matsuo 1971, Groot Wassink 1994]
- UDPglucose + phenylacetothiohydroximate -> UDP + desulfoglucotropeolin (biosynthetic pathway for glucosinolates); Brassica juncea, Brassica nigra, Brassica juncea Coss [Jain 1989a, Jain 1989b]
- UDPglucose + phenylacetothiohydroximate -> UDP + desulfoglucotropeolin (catalyses the penultimate reaction in glucosinolate biosynthesis); Arabidopsis thaliana [Guo 1994]
- UDPglucose + phenylacetothiohydroximate -> UDP + desulfoglucotropeolin (integral step in the biosynthesis of benzylglucosinolate); Tropaeolum majus [Matsuo 1971]
- UDPglucose + phenylacetothiohydroximate -> UDP + desulfoglucotropeolin (second to last step in glucosinolate biosynthesis); Brassica napus [Reed 1993]

Substrates and products:
- acetothiohydroximate, phenylacetohydroximic acid, ethanol, 2-mercaptoethanol and cysteine hydrochloride are no substrates; Tropaeolum majus [Matsuo 1971]
- the oxygen analog phenylacetohydroximate and the hydroxylated phenolic substances quercetin and caffeic acid are not glucosylated; Brassica napus [Reed 1993]
- UDP-glucose + 2-(3-indolyl)acetothiohydroximate -> UDP + S-(alpha-D-glucopyranosyl)-2-(3-indoyl)acetothiohydroximate; Brassica napus [Reed 1993]
- UDP-glucose + 3-phenylpropanothiohydroximate -> UDP + S-(alpha-D-glucopyranosyl)-3-phenylpropanothiohydroximate; Brassica napus [Reed 1993]
- UDP-glucose + 4-methylthiobutyrothiohydroximate -> UDP + S-(alpha-D-glucopyranosyl)-4-methylthiobutyrothiohydroximate (relative reaction rate 77%); Tropaeolum majus [Matsuo 1971]
- UDP-glucose + benzothiohydroximate -> UDP + S-(alpha-D-glucopyranosyl)-benzothiohydroximate (relative reaction rate 10%); Tropaeolum majus [Matsuo 1971]
- UDP-glucose + isobutyrothiohydroximate -> UDP + S-(alpha-D-glucopyranosyl)-isobutyrothiohydroximate (relative reaction rate 41%); Tropaeolum majus [Matsuo 1971]
- UDPglucose + butyrothiohydroximate -> UDP + S-(alpha-D-glucopyranosyl)-butyrothiohydroximate (relative reaction rate 70%); Tropaeolum majus [Matsuo 1971]
- UDPglucose + phenylacetothiohydroximate -> UDP + desulfoglucotropeolin; Brassica juncea, Brassica nigra, Brassica juncea Coss, Tropaeolum majus, Brassica napus, Arabidopsis thaliana [Jain 1989a, Jain 1989b, Matsuo 1971, Reed 1993, Guo 1994]
- UDPglucose + propiothiohydroximate -> UDP + S-(alpha-D-glucopyranosyl)-propiothiohydroximate (relative reaction rate 50%); Tropaeolum majus [Matsuo 1971]

Metals and ions:
- purified enzyme lacks an absolute requirement for metal ions; Arabidopsis thaliana [Guo 1994]
- Ca2+ (10 mM, relative activity 130%); Brassica napus [Reed 1993]
- CaCl2 (activity is stimulated by thiol reducing agents); Arabidopsis thaliana [Guo 1994]
- Mg2+ (10 mM, relative activity 140%); Brassica napus [Reed 1993]
- MgCl2 (activity is stimulated by thiol reducing agents); Arabidopsis thaliana [Guo 1994]
- MnCl2 (activity is stimulated by thiol reducing agents); Arabidopsis thaliana [Guo 1994]

Activators (+):
- 1,10-phenanthroline (0.1 mM, activation); Tropaeolum majus [Matsuo 1971]
- 2,2'-dipyridyl (1.0 mM, activation); Tropaeolum majus [Matsuo 1971]
- 2-mercaptoethanol; Arabidopsis thaliana [Guo 1994]
- 2-mercaptoethanol (1.0 mM, relative activity 250%, 10 mM, relative activity 260%, in absence enzyme solutions will lose up to 35% activity in 1 week, activity is not recoverable by addition of 2-mercaptoethanol); Brassica napus [Reed 1993]
- 2-mercaptoethanol (activity dissappears in absence); Tropaeolum majus [Matsuo 1971]
- 2-mercaptoethanol (requirement); Tropaeolum majus [Matsuo 1971]
- Cysteine hydrochloride (1.0 mM, activation); Tropaeolum majus [Matsuo 1971]
- dithiothreitol (1.0 mM, activation); Tropaeolum majus [Matsuo 1971]
- dithiothreitol (5.0 mM, relative activity 230%); Brassica napus [Reed 1993]
- EDTA (0.01 mM, activation); Tropaeolum majus [Matsuo 1971]
- glutathione (1.0 mM, activation); Tropaeolum majus [Matsuo 1971]
- L-cysteine; Arabidopsis thaliana [Guo 1994]

Inhibitors (-):
- iodoacetic acid and 5,5'-dithio-bis-(2-nitrobenzoic acid) are less inhibitory; Arabidopsis thaliana [Guo 1994]
- no inhibition by KCN or iodoacetic acid, only moderately inhibited by N-ethylmaleimide; Tropaeolum majus [Matsuo 1971]
- 1,10-phenanthroline (causes 50% inhibition); Arabidopsis thaliana [Guo 1994]
- Co2+; Brassica napus [Reed 1993]
- Cu2+; Brassica napus [Reed 1993]
- CuCl2; Arabidopsis thaliana [Guo 1994]
- HgCl2; Tropaeolum majus [Matsuo 1971]
- p-chloromercuribenzoate; Tropaeolum majus [Matsuo 1971]
- Zn2+; Brassica napus [Reed 1993]
- ZnCl2; Arabidopsis thaliana [Guo 1994]

KM:
- 0.05 mM for phenylacetothiohydroximate (pH 6.0, 30°C); Brassica napus [Reed 1993]
- 0.27 mM for UDPglucose (pH 6.0, 30°C); Arabidopsis thaliana [Guo 1994]
- 0.46 mM for UDPglucose (pH 6.0, 30°C); Brassica napus [Reed 1993]
- 1.05 mM for 4-methylthiobutyrothiohydroximate (pH 7.4, 30°C); Tropaeolum majus [Matsuo 1971]
- 1.47 mM for UDPglucose (pH 7.4, 30°C, 4-methylthiobutyrothiohydroximate); Tropaeolum majus [Matsuo 1971]
- 1.54 mM for UDPglucose (pH 7.4, 30°C, phenylacetothiohydroximate); Tropaeolum majus [Matsuo 1971]

Specific activity:
- 0.561 µmol/min/mg; Arabidopsis thaliana [Guo 1994]
- 2.8 µmol/min/mg; Brassica napus [Reed 1993]
- 3.2 µmol/min/mg; Brassica oleracea [Groot Wassink 1994]
- 45 µmol/min/mg; Tropaeolum majus [Matsuo 1971]

Localisation:
- cytoplasm; Brassica juncea [Jain 1990]
- cytoplasm (located outside the plastids and mitochondria, not excluded association with endoplasmic reticulum and or vacuoles); Brassica juncea [Jain 1989b]

Source tissue:
- cotyledon; Brassica juncea [Jain 1989b]
- floret; Brassica oleracea [Groot Wassink 1994]
- hypocotyl; Brassica juncea [Jain 1989b]
- inflorescence; Arabidopsis thaliana [Guo 1994]
- leaf; Sinapis alba, Tropaeolum majus, Nasturtium officinale, Armoracia rusticana, Brassica oleracea, Arabidopsis thaliana [Matsuo 1971, Groot Wassink 1994, Guo 1994]
- root; Brassica juncea [Jain 1989b]
- seedling; Brassica napus, Brassica oleracea, Brassica juncea, Arabidopsis thaliana [Jain 1989a, Jain 1989b, Reed 1993, Groot Wassink 1994, Guo 1994]

Subunits:
- monomer; Brassica napus [Groot Wassink 1994]
- monomer (1 * 46000, SDS-PAGE); Brassica napus [Reed 1993]
- monomer (1 * 55500, SDS-PAGE); Brassica oleracea [Groot Wassink 1994]

Molecular weight:
- 44000 Da (gel filtration); Brassica juncea [Jain 1990]
- 46000 Da (1 * 46000, SDS-PAGE); Brassica napus [Reed 1993]
- 50000 Da (gel filtration); Tropaeolum majus [Matsuo 1971]
- 51000 Da (calculated from cDNA open reading frame); Brassica napus [Marillia 2001]
- 55500 Da; Brassica rapa subsp. oleifera, Brassica juncea [Groot Wassink 1994]
- 55500 Da (SDS-PAGE); Brassica oleracea [Groot Wassink 1994]
- 57000 Da; Brassica nigra [Groot Wassink 1994]
- 57600 Da (gel filtration); Brassica oleracea [Groot Wassink 1994]
- 57800 Da; Arabidopsis thaliana [Guo 1994]

pH optimum:
- 6; Brassica napus, Arabidopsis thaliana [Reed 1993, Guo 1994]
- 6.5-7.5 (greater activity in phosphate and Tris-HCl buffers than in Tris-maleate); Tropaeolum majus [Matsuo 1971]

pI:
- 4.5; Arabidopsis thaliana [Guo 1994]
- 4.8 (isoenzymes with different pI values); Brassica oleracea [Groot Wassink 1994]
- 4.95 (isoenzymes with different pI values); Brassica oleracea [Groot Wassink 1994]

pH stability:
- 4-10 (stable below pH 7.5); Brassica juncea [Jain 1990]
- 7.5 (most stable in Tris buffer); Brassica napus [Reed 1993]

Thermal stability:
- 30-40 °C (stable up to 30°C for at least 1 h, activity is lost quickly at 40°C or greater); Brassica napus [Reed 1993]
- 5-30 °C (stable up to 30°C); Brassica juncea [Jain 1990]

Stability:
- enzyme stability decreases in buffers at pH optimum 6.0; Brassica napus [Reed 1993]

Storage:
- -15°C, freeze-dried protein, specific activity remains unchanged for more than 3 months; Tropaeolum majus [Matsuo 1971]
- -20°, crude extract stored frozen without loss of activity for 1 year; Brassica oleracea [Groot Wassink 1994]
- 0°C, storage at temperatures below with or without glycerol results in substantial loss of activity; Brassica napus [Reed 1993]
- 4°C, only a 5% loss of activity can be detected after 10 days; Brassica napus [Reed 1993]

Cloning:
- cDNA cloned and expressed in Escherichia coli; Brassica napus [Marillia 2001]

Purification:
- co-purified with EC 2.8.2.24; Brassica juncea [Jain 1990]
- partial; Arabidopsis thaliana [Guo 1994]
- partially; Brassica juncea [Jain 1989b]

Application:
- agriculture (glucosinolates have antinutritional properties and causes acute and chronic diseases, particularly monogastrics, in domestic animals, great nutritional and therefore economic concern, since the meal fraction is directed to animal feed markets as a protein source, presence of glucosinolates in the meal precludes its use as a feed for nonruminants, this results in a worldwide effort to breed low glucosinolate varieties of rapeseed, beside traditional plant breeding there are molecular genetic studies and modification of these pathways); Brassica napus, Brassica oleracea [Reed 1993, Groot Wassink 1994]
- nutrition (glucosinolates have antinutritional properties and causes acute and chronic diseases, particularly monogastrics, in domestic animals, great nutritional and therefore economic concern, since the meal fraction is directed to animal feed markets as a protein source, presence of glucosinolates in the meal precludes its use as a feed for nonruminants, this results in a worldwide effort to breed low glucosinolate varieties of rapeseed, beside traditional plant breeding there are molecular genetic studies and modification of these pathways); Brassica napus, Brassica oleracea [Reed 1993, Groot Wassink 1994]

Names used:
- uridine diphosphoglucose (UDPglucose):thiohydroximate glucosyltransferase; Brassica nigra [Jain 1989a]

References:
[Jain 1989a] Jain, J.C.; Reed, D.W.; Groot Wassink, J.W.D.; Underhill, E.W. A radioassay of enzymes catalyzing the glucosylation and sulfation steps of glucosinolate biosynthesis in Brassica species (1989), Anal. Biochem., 178, 137-140.
[Jain 1989b] Jain, J.C.; Michayluk, M.R.; Groot Wassink, J.W.D.; Underhill, E.W. Distribution of enzymes catalyzing the glycosylation and sulfation steps of glucosinolate biosynthesis in Brassica juncea seedlings and cultured cells (1989), Plant Sci., 64, 25-29.
[Jain 1990] Jain, J.C.; Groot Wassink, J.W.D.; Reed, D.W.; Underhill, E.W. Persistent co-purification of enzymes catalyzing the sequential glucosylation and sulfation steps in glucosinolate biosynthesis (1990), J. Plant Physiol., 136, 356-361.
[Matsuo 1971] Matsuo, M.; Underhill, E.W. Purification and properties of a UDP glucose:thiohydroximate glucosyltransferase from higher plants (1971), Phytochemistry, 10, 2279-2288.
[Reed 1993] Reed, D.W.; Davin, L.; Jain, J.C.; Deluca, V.; Nelson, L.; Underhill, E.W. Purification and properties of UDP-glucose: thiohydroximate glucosyltransferase from Brassica napus L. seedlings (1993), Arch. Biochem. Biophys., 305, 526-532.
[Groot Wassink 1994] Groot Wassink, J.W.D.; Reed, D.W.; Kolenovsky, A.D. Immunopurification and immunocharacterization of the glucosinolate biosynthetic enzyme thiohydroximate S-glucosyltransferase (1994), Plant Physiol., 105, 425-433.
[Guo 1994] Guo, L.; Poulton, E. Partial purification and characterization of Arabidopsis thaliana UDPG:thiohydroximate glucosyltransferase (1994), Phytochemistry, 36, 1133-1138.
[Marillia 2001] Marillia, E.F.; MacPherson, J.M.; Tsang, E.W.T.; Van Audenhove, K.; Keller, W.A.; Groot Wassink, J.W.D. Molecular cloning of a Brassica napus thiohydroximate S-glucosyltransferase gene and its expression in Escherichia coli (2001), Physiol. Plant., 113, 176.